Organism: Homo sapiens

Regulation collected from pathway and interaction resources:
FYN (Tyrosine-protein kinase Fyn) acts on [this gene product] [HPRD, PhosphoPoint, SPIKE; PMID 11739737, 16713569]
LYN (Tyrosine-protein kinase Lyn) acts on [this gene product] [BioGRID, HPRD, PhosphoPoint; PMID 11739737]
SRC (Proto-oncogene tyrosine-protein kinase Src) acts on [this gene product] [HPRD, PhosphoPoint; PMID 11739737]
AR (Androgen receptor) regulates transcription of [this gene product] [HTRIdb; PMID 20610535]
Binding partners, no direction known: GRAP2 [ELM, HPRD; PMID 12773374, 11997510]

Intercellular roles and location: intracellular

Target: GAB3
Identifier: Q8WWW8
Protein name: GRB2-associated-binding protein 3